One subsystem of Published model iMP429_fixed, a genome-scale metabolic model of an organism that the file does not name: 4 reactions and 4 genes.
The model file names no subsystems; reactions are grouped by the subsystem or pathway that their identifiers have in BiGG, VMH, KEGG or MetaCyc, so a group may be only a fragment of its pathway.

- CoA + (R)-mevalonate + 2 NADP+ <=> 2 H+ + Hydroxymethylglutaryl-CoA + 2 NADPH in the cytosol. Hydroxymethylglutaryl CoA reductase (EC 1.1.1.34), encoded by stu0576.
- ATP(4-) + (R)-mevalonate => (R)-5-phosphonatomevalonate(3-) + ADP + H+ in the cytosol. mevalonate kinase (atp) (EC 2.7.1.36), encoded by stu0559.
- (R)-5-phosphonatomevalonate(3-) + ATP(4-) => (R)-5-Diphosphomevalonate + ADP in the cytosol. phosphomevalonate kinase (EC 2.7.4.2), encoded by stu0561.
- (R)-5-Diphosphomevalonate + ATP(4-) => ADP + CO2 + Isopentenyl diphosphate + phosphate in the cytosol. diphosphomevalonate decarboxylase (EC 4.1.1.33), encoded by stu0560.

Subsystem: Sterol Biosynthesis